MNXR122920: 3-oxo-myristoyl-CoA synthase

Reaction: dodecanoyl-CoA (MNXM1092909) + malonyl-CoA (MNXM1106093) + H(+) (MNXM1) = 3-oxotetradecanoyl-CoA (MNXM1103776) + CO2 (MNXM13) + CoA (MNXM727276)
Mass and charge balanced.
Compounds:
- dodecanoyl-CoA (MNXM1092909; chebi:57375), C33H54N7O17P3S, charge -4, SMILES CCCCCCCCCCCC(=O)SCCNC(=O)CCNC(=O)[C@H](O)C(C)(C)COP(=O)([O-])OP(=O)([O-])OC[C@H]1O[C@@H](N2C=NC3=C2N=CN=C3N)[C@H](O)[C@@H]1OP(=O)([O-])[O-]
- malonyl-CoA (MNXM1106093; chebi:57384), C24H33N7O19P3S, charge -5, SMILES CC(C)(COP(=O)([O-])OP(=O)([O-])OC[C@H]1O[C@@H](N2C=NC3=C2N=CN=C3N)[C@H](O)[C@@H]1OP(=O)([O-])[O-])[C@@H](O)C(=O)NCCC(=O)NCCSC(=O)CC(=O)[O-]
- H(+) (MNXM1; mnx:PROTON), H, charge 1, SMILES [H+]
- 3-oxotetradecanoyl-CoA (MNXM1103776; chebi:62543), C35H56N7O18P3S, charge -4, SMILES CCCCCCCCCCCC(=O)CC(=O)SCCNC(=O)CCNC(=O)[C@H](O)C(C)(C)COP(=O)([O-])OP(=O)([O-])OC[C@H]1O[C@@H](N2C=NC3=C2N=CN=C3N)[C@H](O)[C@@H]1OP(=O)([O-])[O-]
- CO2 (MNXM13; chebi:16526), CO2, charge 0, SMILES O=C=O
- CoA (MNXM727276; chebi:57287), C21H32N7O16P3S, charge -4, SMILES CC(C)(COP(=O)([O-])OP(=O)([O-])OC[C@H]1O[C@@H](N2C=NC3=C2N=CN=C3N)[C@H](O)[C@@H]1OP(=O)([O-])[O-])[C@@H](O)C(=O)NCCC(=O)NCCS
EC numbers: 2.3.1; 2.3.1.-; 2.3.1.199 (very-long-chain 3-oxoacyl-CoA synthase)

The same reaction in each source database:
- MetaCyc RXN-9646 (3-oxo-myristoyl-CoA synthase): malonyl-CoA + lauroyl-CoA + H+ => 3-oxomyristoyl-CoA + CO2 + coenzyme A
- Rhea 60140: dodecanoyl-CoA + malonyl-CoA + H(+) = 3-oxotetradecanoyl-CoA + CO2 + CoA
- SABIO-RK 15888: Malonyl-CoA + Lauroyl-CoA = Coenzyme A + CO2 + 3-Oxotetradecanoyl-CoA
- ModelSEED rxn25735 (3-oxo-myristoyl-[acyl-carrier protein] synthase; 3-oxo-myristoyl-CoA synthase; RXN-9646.c): H+ + Malonyl-CoA + Lauroyl-CoA = CoA + CO2 + 3-Oxotetradecanoyl-CoA
